Mesna
Bos taurus, Comparative Toxicogenomics Database, MeSH D015080

Interactions in context:
- Mesna inhibits the reaction [Acrolein results in increased metabolism of ALB protein] (PMID 23220588)
- Mesna inhibits the reaction [chloroacetaldehyde results in increased metabolism of ALB protein] (PMID 23220588)
